Kinetic measurements of one enzymatic reaction
Canis familiaris: trans-1,2-dihydrobenzene-1,2-diol dehydrogenase (EC 1.3.1.20), DHDH (Q9TV68). Source: Purification and characterization of dimeric dihydrodiol dehydrogenase from dog liver (PMID 7852295).
  forward direction; tissue liver; rate law Michaelis-Menten; pH 7.5, 25 °C; Km(Camphorquinone) 7e-05 M, Vmax 8.883e-05 mol s^-1 g^-1, Vmax/Km(Camphorquinone) 1.267 l g^-1 s^-1, concentration(NADPH) 0.0001 M
  forward direction; tissue liver; rate law Michaelis-Menten; pH 7.5, 25 °C; concentration(Camphorquinone) 0.0005 M, concentration(NADPH) 0 to 0.0001 M, Km(NADPH) 4e-06 M
  forward direction; tissue liver; inhibited by 4-Hydroxybenzaldehyde; rate law Uncompetitive inhibition; pH 7.5, 25 °C; Ki(4-Hydroxybenzaldehyde) 6e-07 M, concentration(NADPH) 0.0001 M
  forward direction; tissue liver; inhibited by Isoascorbate; rate law Uncompetitive inhibition; pH 7.5, 25 °C; Ki(Isoascorbate) 1.8e-05 M, concentration(NADPH) 0.0001 M
Homo sapiens: alcohol dehydrogenase (NADP+) (EC 1.1.1.2), AKR1A1 (P14550). Source: Purification and properties of NADPH-dependent aldehyde reductase from human liver (PMID 16919).
  forward direction; tissue liver; rate law Michaelis-Menten; pH 7, 25 °C; kcat 1.9 s^-1, Km(Camphorquinone) 0.0014 M, concentration(NADPH) 0.0001 M
Macaca fuscata: trans-1,2-dihydrobenzene-1,2-diol dehydrogenase (EC 1.3.1.20).
  forward direction; pH 7.4, 25 °C; kcat/Km(Camphorquinone) 3.68e+05 M^-1 s^-1, concentration(NADPH) 0.0001 M, kcat 62.5 s^-1, Km(Camphorquinone) 0.00017 M
Macaca fuscata: trans-1,2-dihydrobenzene-1,2-diol dehydrogenase (EC 1.3.1.20), DHDH (Q7JK39). Source: Roles of His-79 and Tyr-180 of D-xylose/dihydrodiol dehydrogenase in catalytic function (PMID 11097839).
  forward direction; tissue kidney; rate law Michaelis-Menten; recombinant; pH 7.5, 25 °C; Km(NADPH) 5.6e-07 M, concentration(Camphorquinone) 0.0005 M, Vmax/Km(NADPH) 983.3 l g^-1 s^-1, Vmax 0.00055 mol s^-1 g^-1, concentration(NADPH) 0 to 0.0001 M
  forward direction; tissue kidney; rate law Michaelis-Menten; recombinant; pH 7.5, 25 °C; concentration(NADPH) 0.0001 M, concentration(Camphorquinone) 0 to 0.0005 M, Km(Camphorquinone) 0.0001 M, Vmax 0.00055 mol s^-1 g^-1, Vmax/Km(Camphorquinone) 5.5 l g^-1 s^-1
  forward direction; tissue kidney
Macaca fuscata fuscata: trans-1,2-dihydrobenzene-1,2-diol dehydrogenase (EC 1.3.1.20), DHDH (Q7JK39). Source: Cloning and sequencing of the cDNA species for mammalian dimeric dihydrodiol dehydrogenases (PMID 10477285).
  forward direction; tissue kidney; rate law Ordered Bi Bi; recombinant; pH 7.5, 25 °C; concentration(NADPH) 7.5e-05 M, Vmax 0.0005667 mol s^-1 g^-1, Km(Camphorquinone) 0.00012 M
Oryctolagus cuniculus: trans-1,2-dihydrobenzene-1,2-diol dehydrogenase (EC 1.3.1.20), DHDH (Q9TV70). Source: Inhibition of dimeric dihydrodiol dehydrogenases of rabbit and pig lens by ascorbic acid (PMID 2018468).
  forward direction; tissue lens; inhibited by L-Ascorbate; rate law Uncompetitive inhibition; pH 7.5, 25 °C; concentration(Camphorquinone) 1e-05 to 0.0002 M, concentration(NADPH) 0.0001 M, Ki(L-Ascorbate) 0.000181 M, IC50(L-Ascorbate) 0.00025 M
  forward direction; tissue lens; inhibited by Isoascorbate; rate law Uncompetitive inhibition; pH 7.5, 25 °C; concentration(Camphorquinone) 1e-05 to 0.0002 M, Ki(Isoascorbate) 2e-05 M, concentration(NADPH) 0.0001 M, IC50(Isoascorbate) 2.5e-05 M
Sus scrofa: trans-1,2-dihydrobenzene-1,2-diol dehydrogenase (EC 1.3.1.20), DHDH (Q9TV69). Source: Inhibition of dimeric dihydrodiol dehydrogenases of rabbit and pig lens by ascorbic acid (PMID 2018468).
  forward direction; tissue lens; inhibited by L-Ascorbate; rate law Uncompetitive inhibition; pH 7.5, 25 °C; IC50(L-Ascorbate) 0.0001 M, Ki(L-Ascorbate) 7e-05 M, concentration(NADPH) 0.0001 M, concentration(L-Ascorbate) 1e-05 to 0.0011 M, concentration(Camphorquinone) 1e-05 to 0.0002 M
  forward direction; tissue lens; inhibited by Isoascorbate; rate law Uncompetitive inhibition; pH 7.5, 25 °C; Ki(Isoascorbate) 8e-06 M, concentration(NADPH) 0.0001 M, concentration(Isoascorbate) 1e-06 to 0.00011 M, concentration(Camphorquinone) 1e-05 to 0.0002 M, IC50(Isoascorbate) 1.3e-05 M
  forward direction; tissue lens; inhibited by 1,2-Dihydronaphthalene-1,2-diol; rate law Noncompetitive inhibition; pH 7.5, 25 °C; concentration(NADPH) 0.0001 M, Ki(1,2-Dihydronaphthalene-1,2-diol) 0.00041 M, concentration(Camphorquinone) 1e-05 to 0.0002 M, Ki(1,2-Dihydronaphthalene-1,2-diol) 0.00063 M

Reaction: 2 H+ + 2 NADPH + Camphorquinone <-> 2 NADP+ + 1,7,7-trimethylbicyclo[2.2.1]heptane-2,3-diol (SABIO-RK)